tbx6 (ZFIN:ZDB-GENE-020416-5)
Organism: Danio rerio
Type: Gene Ontology causal activity model

Annotated activities:
- tbx6 acts causally upstream of or within anterior/posterior pattern specification [mutant phenotype: PMID 9007237]
- tbx6 acts causally upstream of or within somatic motor neuron differentiation [mutant phenotype: PMID 9007237]
- tbx6 acts causally upstream of or within somite development [mutant phenotype: PMID 13678588]
- tbx6 acts causally upstream of or within blood vessel morphogenesis [mutant phenotype: PMID 16607654]
- tbx6 acts causally upstream of or within regulation of skeletal muscle tissue development [genetic interaction: PMID 25725067]
- tbx6 acts causally upstream of or within somitogenesis [mutant phenotype: PMID 17849437]
- tbx6 has protein binding; input ripply1 [physical interaction: PMID 25259583]
Other statements:
- tbx6 (located in chromatin) [direct assay: PMID 25725067]